MNXR161036: Phospholipase A2(C16:0,C18:1)

Reaction: Lysophosphatidyl choline(plasmodium,C16:0) (MNXM1093302) + (9Z)-octadecenoate (MNXM1364393) = Phosphatidyl choline(plasmodium,C16:0,C18:1) (MNXM1093827) + H2O (WATER)
Not balanced or not checked.
Compounds:
- Lysophosphatidyl choline(plasmodium,C16:0) (MNXM1093302; biggM:lpchol_pf_16_0)
- (9Z)-octadecenoate (MNXM1364393; chebi:30823), C18H33O2, charge -1, SMILES CCCCCCCC/C=C\CCCCCCCC(=O)[O-]
- Phosphatidyl choline(plasmodium,C16:0,C18:1) (MNXM1093827; biggM:pchol_pf_16_0_18_1)
- H2O (WATER; mnx:WATER), H2O, charge 0, SMILES [H]O[H]

The same reaction in each source database:
- BiGG PLA2_2_16_0_18_3 (Phospholipase A2(C16:0,C18:1)): H+ + Octadecenoate (n-C18:1) + Lysophosphatidyl choline(plasmodium,C16:0) = H2O H2O + Phosphatidyl choline(plasmodium,C16:0,C18:1)
